Organism: Homo sapiens
Category: Metabolic

Compounds and other labels in the diagram:
Amino acids; Protein

Pathway: Cabiralizumab Drug Metabolism (SMP0129679)